# PAH dioxygenase large subunit
KEGG ortholog K11943
Symbol: nidA
EC: 1.13.11.-

## Reactions catalysed
* Phenanthrene + NADH + H+ + Oxygen <=> (+)-cis-3,4-Dihydrophenanthrene-3,4-diol + NAD+ (R05843)

## Pathways
* Polycyclic aromatic hydrocarbon degradation (map00624)
* Metabolic pathways (map01100)
* Microbial metabolism in diverse environments (map01120)
* Degradation of aromatic compounds (map01220)

## References
* Khan AA et al. Molecular cloning, nucleotide sequence, and expression of genes encoding a polycyclic aromatic ring dioxygenase from Mycobacterium sp. strain PYR-1. Appl Environ Microbiol 67:3577-85 (2001) doi:10.1128/AEM.67.8.3577-3585.2001
